Candidate Homo sapiens genes, from OCR of the figure and alias matching: CLTC, CLTB, APP, BACE1, CLTA

Caption: Schematized pathway showing the sorting of amyloid precursor protein (APP) (red dumbbell ) and BACE (β-secretase) (blue dumbbell ) into post-trans-Golgi network (TGN) compartments. The retromer retrieves endosomal proteins and conveys them to the TGN. Retromer deficiency leads to excess retention in the endosome and, theoretically, excess generation of Aβ because of enhanced cleavage of APP by BACE or (not shown) cleavage of APP carboxyl terminal fragments by γ-secretase. Reprinted with permission from Reference .
Paper: Toward the Treatment and Prevention of Alzheimer’s Disease: Rational Strategies and Recent Progress. Sam Gandy, et al. Annu Rev Med. ;64:367-383. PMC3625402, F2
Pathway figure: Schematized pathway showing the sorting of amyloid precursor protein (APP) (red dumbbell ) and BACE (Beta-secretase) (blue dumbbell ) into post-trans-Golgi network (TGN) compartments
